References for The Amino Acid-Polyamine-Organocation (APC) Family (TC 2.A.3) (part 2 of 2)
============================================================

Liu Q., Liang Y., Zhang Y., Shang X., Liu S., Wen J. and Wen T. (2015). YjeH Is a Novel Exporter of l-Methionine and Branched-Chain Amino Acids in Escherichia coli. Appl Environ Microbiol. 81(22):7753-66.
Lorca, G., B. Winnen, and M.H. Saier, Jr. (2003). Identification of the L-aspartate transporter in Bacillus subtilis. J. Bacteriol. 185: 3218-3222.
Ma, D., P. Lu, C. Yan, C. Fan, P. Yin, J. Wang, and Y. Shi. (2012). Structure and mechanism of a glutamate-GABA antiporter. Nature 483: 632-636.
Malik, M.S., V.T. Le, S.M.A. Shah, and Y.Y. Ou. (2024). MCNN-AAPT: accurate classification and functional prediction of amino acid and peptide transporters in secondary active transporters using protein language models and multi-window deep learning. J Biomol Struct Dyn 1-10. [Epub: Ahead of Print]
Manzoor, Y., M. Aouida, R. Ramadoss, B. Moovarkumudalvan, N. Ahmed, A.A. Sulaiman, A. Mohanty, R. Ali, B. Mifsud, and D. Ramotar. (2024). Loss of the yeast transporter Agp2 upregulates the pleiotropic drug-resistant pump Pdr5 and confers resistance to the protein synthesis inhibitor cycloheximide. PLoS One 19: e0303747.
Mastroberardino, L., B. Spindler, R. Pfeiffer, P.J. Skelly, J. Loffing, C.B. Shoemaker, and F. Verrey. (1998). Amino-acid transport by heterodimers of 4F2hc/CD98 and members of a permease family. Nature 395: 288-291.
Matìjèková, A., and H. Sychrová. (1997). Biogenesis of Candida albicans Can1 permease expressed in Saccharomyces cerevisiae. FEBS Letters 408: 89-93.
Matsuo, H., Y. Kanai, J.Y. Kim, A. Chairoungdua, D.K. Kim, J. Inatomi, Y. Shigeta, H. Ishimine, S. Chaekuntode, K. Tachampa, H.W. Choi, E. Babu, J. Fukuda, and H. Endou. (2002). Identification of a novel Na+-independent acidic amino acid transporter with structural similarity to the member of a heterodimeric amino acid transporter family associated with unknown heavy chains. J. Biol. Chem. 277: 21017-21026.
Meier, C., Z. Ristic, S. Klauser, and F. Verrey. (2002). Activation of system L heterodimeric amino acid exchangers by intracellular substrates. EMBO J. 21: 580-589.
Merhi, A., N. Gérard, E. Lauwers, M. Prévost, and B. André. (2011). Systematic mutational analysis of the intracellular regions of yeast Gap1 permease. PLoS One 6: e18457.
Meury, M., M. Costa, D. Harder, M. Stauffer, J.M. Jeckelmann, B. Brühlmann, A. Rosell, H. Ilgü, K. Kovar, M. Palacín, and D. Fotiadis. (2014). Detergent-Induced Stabilization and Improved 3D Map of the Human Heteromeric Amino Acid Transporter 4F2hc-LAT2. PLoS One 9: e109882.
Mochizuki T., Kimata Y., Uemura S. and Abe F. (2015). Retention of chimeric Tat2-Gap1 permease in the endoplasmic reticulum induces unfolded protein response in Saccharomyces cerevisiae. FEMS Yeast Res. 15(5).
Moraes, T.F. and R.A. Reithmeier. (2012). Membrane transport metabolons. Biochim. Biophys. Acta. 1818: 2687-2706.
Nagane, M., E. Kanai, Y. Shibata, T. Shimizu, C. Yoshioka, T. Maruo, and T. Yamashita. (2018). Sulfasalazine, an inhibitor of the cystine-glutamate antiporter, reduces DNA damage repair and enhances radiosensitivity in murine B16F10 melanoma. PLoS One 13: e0195151.
Neef, J., V.F. Andisi, K.S. Kim, O.P. Kuipers, and J.J. Bijlsma. (2011). Deletion of a cation transporter promotes lysis in Streptococcus pneumoniae. Infect. Immun. 79: 2314-2323.
Nehela, Y. and N. Killiny. (2025). In silico characterization, structural modeling, and molecular docking of GabP in citrus and its potential role in GABA uptake. Sci Rep 15: 23919.
Nele Bourgeois, M.A., S.L. Van Herck, P. Vancamp, J. Delbaere, C. Zevenbergen, S. Kersseboom, V.M. Darras, and T.J. Visser. (2016). CHARACTERIZATION OF CHICKEN THYROID HORMONE TRANSPORTERS. Endocrinology en20152025. [Epub: Ahead of Print]
Newell JL., Keyari CM., McDaniel SW., Diaz PJ., Natale NR., Patel SA. and Bridges RJ. (2014). Novel di-aryl-substituted isoxazoles act as noncompetitive inhibitors of the system Xc(-) cystine/glutamate exchanger. Neurochem Int. 73:132-8.
Nie, J., Y. Ling, M. Jin, Z. Chen, W. Liu, W. Shen, T. Fang, J. Li, and Y. He. (2023). Butyrate enhances erastin-induced ferroptosis of osteosarcoma cells via regulating ATF3/SLC7A11 pathway. Eur J Pharmacol 957: 176009.
Noens, E.E. and J.S. Lolkema. (2015). Physiology and substrate specificity of two closely related amino acid transporters, SerP1 and SerP2, of Lactococcus lactis. J. Bacteriol. 197: 951-958.
Oda, K., Y. Lee, P. Wiriyasermkul, Y. Tanaka, M. Takemoto, K. Yamashita, S. Nagamori, T. Nishizawa, and O. Nureki. (2020). Consensus mutagenesis approach improves the thermal stability of system x transporter, xCT, and enables cryo-EM analyses. Protein. Sci. [Epub: Ahead of Print]
Ogbechi, J., H.L. Wright, S. Balint, L.M. Topping, Z. Kristina, Y.S. Huang, E. Pantazi, M. Swart, D. Windell, E. Marin, M.F. Wempe, H. Endou, A.M. Thomas, A. Filer, T.W. Stone, A.J. Clarke, M.L. Dustin, and R.O. Williams. (2023). LAT1 enables T cell activation under inflammatory conditions. J Autoimmun 138: 103031. [Epub: Ahead of Print]
Okita, K., Y. Hara, H. Okura, H. Hayashi, Y. Sasaki, S. Masuko, E. Kitadai, K. Masuko, S. Yoshimoto, N. Hayashi, R. Sugiura, Y. Endo, S. Okazaki, S. Arai, T. Yoshioka, T. Matsumoto, Y. Makino, H. Komiyama, K. Sakamoto, and T. Masuko. (2020). Anti-tumor effects of novel mAbs against cationic amino acid transporter 1 (CAT1) on human CRC with amplified CAT1 gene. Cancer Sci. [Epub: Ahead of Print]
Oppegård, C., M. Kjos, J.W. Veening, J. Nissen-Meyer, and T. Kristensen. (2016). A putative amino acid transporter determines sensitivity to the two-peptide bacteriocin plantaricin JK. Microbiologyopen. [Epub: Ahead of Print]
Panetti, S., N.J. McJannett, L. Fultang, S. Booth, L. Gneo, U. Scarpa, C. Smith, A. Vardon, L. Vettore, C. Whalley, Y. Pan, C. Varnai, H. Endou, J. Barlow, D.A. Tennant, A.D. Beggs, F.J. Mussai, and C. De Santo. (2022). Engineering amino acid uptake or catabolism promotes CAR-T cell adaption to the tumour environment. Blood Adv. [Epub: Ahead of Print]
Phalip, V., I. Kuhn, Y. Lemoine, and J.M. Jeltsch. (1999). Characterization of the biotin biosynthesis pathway in Saccharomyces cerevisiae and evidence for a cluster containing BIO5, a novel gene involved in vitamer uptake. Gene 232: 43-51.
Pi, J. and A.J. Pittard. (1996). Topology of the phenylalanine-specific permease of Escherichia coli. J. Bacteriol. 178: 2650-2655.
Pi, J., H. Chow, and A.J. Pittard. (2002). Study of second-site suppression in the pheP gene for the phenylalanine transporter of Escherichia coli. J. Bacteriol. 184: 5842-5847.
Pi, J., P.J. Wookey, and A.J. Pittard. (1993). Site-directed mutagenesis reveals the importance of conserved charged residues for the transport activity of the PheP permease of Escherichia coli. J. Bacteriol. 175: 7500-7504.
Pineda, M., E. Fernández, D. Torrents, R. Estévez, C. López, M. Camps, J. Lloberas, A. Zorzano, and M. Palacín. (1999). Identification of a membrane protein, LAT-2, that co-expresses with 4F2 heavy chain, and l-type amino acid transport activity with broad specificity for small and large zwitterionic amino acids. J. Biol. Chem. 274: 19738-19744.
Poulsen, P., R.F. Gaber, and M.C. Kielland-Brandt. (2008). Hyper- and hyporesponsive mutant forms of the Saccharomyces cerevisiae Ssy1 amino acid sensor. Mol. Membr. Biol. 25: 164-176.
Prager, G.W., C.C. Féral, C. Kim, J. Han, and M.H. Ginsberg. (2007). CD98hc (SLC3A2) interaction with the integrin beta subunit cytoplasmic domain mediates adhesive signaling. J. Biol. Chem. 282: 24477-24484.
Procaccini, C., S. Garavelli, F. Carbone, D. Di Silvestre, C. La Rocca, D. Greco, A. Colamatteo, M.T. Lepore, C. Russo, G. De Rosa, D. Faicchia, F. Prattichizzo, S. Grossi, P. Campomenosi, F. Buttari, P. Mauri, A. Uccelli, M. Salvetti, V. Brescia Morra, D. Vella, M. Galgani, M. Mottola, B. Zuccarelli, R. Lanzillo, G.T. Maniscalco, D. Centonze, P. de Candia, and G. Matarese. (2021). Signals of pseudo-starvation unveil the amino acid transporter SLC7A11 as key determinant in the control of Treg cell proliferative potential. Immunity. [Epub: Ahead of Print]
Pulvermacher, S.C., L.T. Stauffer, and G.V. Stauffer. (2009). Role of the sRNA GcvB in regulation of cycA in Escherichia coli. Microbiology 155: 106-114.
Rabinowitz, J., H.J. Sharifi, H. Martin, A. Marchese, M. Robek, B. Shi, A.A. Mongin, and C.M.C. de Noronha. (2021). xCT/SLC7A11 antiporter function inhibits HIV-1 infection. Virology 556: 149-160.
Rauschmeier M., Schuppel V., Tetsch L. and Jung K. (2014). New insights into the interplay between the lysine transporter LysP and the pH sensor CadC in Escherichia coli. J Mol Biol. 426(1):215-29.
Reig, N., C. Del Rio, F. Casagrande, M. Ratera, J.L. Gelpi, D. Torrents, P.J. Henderson, H. Xie, S.A. Baldwin, A. Zorzano, D. Fotiadis, and M. Palacin. (2007). Functional and structural characterization of the first prokaryotic member of the L-amino acid transporter (LAT) family: A model for APC transporters. J. Biol. Chem. 282: 13270-13281.
Reizer, J., K. Finley, D. Kakuda, C.L. MacLeod, A. Reizer, and M.H. Saier, Jr. (1993). Mammalian integral membrane receptors are homologous to facilitators and antiporters of yeast, fungi, and eubacteria. Prot. Sci. 2: 20-30.
Reynolds, B., P. Roversi, R. Laynes, S. Kazi, C.A. Boyd, and D.C. Goberdhan. (2009). Drosophila expresses a CD98 transporter with an evolutionarily conserved structure and amino acid-transport properties. Biochem. J. 420: 363-372.
Richard, H. and J.W. Foster. (2004). Escherichia coli glutamate- and arginine-dependent acid resistance systems increase internal pH and reverse transmembrane potential. J. Bacteriol. 186: 6032-6041.
Rodionov, D.A., A.G. Vitreschak, A.A. Mironov, and M.S. Gelfand. (2003). Regulation of lysine biosynthesis and transport genes in bacteria: yet another RNA riboswitch? Nucleic Acids Res. 31: 6748-6757.
Rodriguez, C.F., P. Escudero-Bravo, L. Díaz, P. Bartoccioni, C. García-Martín, J.G. Gilabert, J. Boskovic, V. Guallar, E. Errasti-Murugarren, O. Llorca, and M. Palacín. (2021). Structural basis for substrate specificity of heteromeric transporters of neutral amino acids. Proc. Natl. Acad. Sci. USA 118:.
Rodríguez-Banqueri, A., E. Errasti-Murugarren, P. Bartoccioni, L. Kowalczyk, A. Perálvarez-Marín, M. Palacín, and J.L. Vázquez-Ibar. (2016). Stabilization of a prokaryotic LAT transporter by random mutagenesis. J Gen Physiol. [Epub: Ahead of Print]
Romero, J.C., S.S. Tonapi, M. Parihar, E. Loranc, H.E. Miller, L.A. Lawrence, N. Bassani, D.G. Robledo, L. Cao, J. Nie, K. Kanda, A. Stoja, N. Garcia, A. Gorthi, B.J. Stoveken, T.W. Fan, T.A. Cassel, S. Zha, J.D. Lechleiter, N. Musi, L.Q. Dong, A.N. Lane, and A.J.R. Bishop. (2025). Loss of CD98HC phosphorylation by ATM impairs antiporter trafficking and drives glutamate toxicity in Ataxia telangiectasia. Nat Commun 16: 5109.
Rossier, G., C. Meier, C. Bauch, V. Summa, B. Sordat, F. Verrey, and L.C. Kühn. (1999). LAT2, a new basolateral 4F2hc/CD98-associated amino acid transporter of kidney and intestine. J. Biol. Chem. 274: 34948-34954.
Rouillon, A., Y. Surdin-Kerjan, and D. Thomas (1999). Transport of Sulfonium compounds: characterization of the S-adneosylmethionine and S-methylmethionine permeases from the yeast Saccharomyces cerevisiae. J. Biol. Chem. 274: 28096-28105.
Ruiu, R., V. Rolih, E. Bolli, G. Barutello, F. Riccardo, E. Quaglino, I.F. Merighi, F. Pericle, G. Donofrio, F. Cavallo, and L. Conti. (2019). Fighting breast cancer stem cells through the immune-targeting of the xCT cystine-glutamate antiporter. Cancer Immunol Immunother 68: 131-141.
Saier, M.H., Jr. (2000). Families of transmembrane transporters selective for amino acids and their derivatives. Microbiology 146: 1775-1795.
Sanders, J.W., K. Leenhouts, J. Burghoorn, J.R. Brands, G. Venema, and J. Kok. (1998). A chloride-inducible acid resistance mechanism in Lactococcus lactis and its regulation. Mol. Microbiol. 27: 299-310.
Sato, H., A. Shiiya, M. Kimata, K. Maebara, M. Tamba, Y. Sakakura, N. Makino, F. Sugiyama, K. Yagami, T. Moriguchi, S. Takahashi, and S. Bannai. (2005). Redox imbalance in cystine/glutamate transporter-deficient mice. J. Biol. Chem. 280: 37423-37429.
Sato, H., M. Tamba, T. Ishii, and S. Bannai. (1999). Cloning and expression of a plasma membrane cystine/glutamate exchange transporter composed of two distinct proteins. J. Biol. Chem. 274: 11455-11458.
Scalise, M., M. Galluccio, L. Console, L. Pochini, and C. Indiveri. (2018). The Human SLC7A5 (LAT1): The Intriguing Histidine/Large Neutral Amino Acid Transporter and Its Relevance to Human Health. Front Chem 6: 243.
Schweikhard, E.S. and C.M. Ziegler. (2012). Amino Acid secondary transporters: toward a common transport mechanism. Curr Top Membr 70: 1-28.
Segawa, H., Y. Fukasawa, K. Miyamoto, E. Takeda, H. Endou, and Y. Kanai. (1999). Identification and functional characterization of a Na+-independent neutral amino acid transporter with broad substrate selectivity. J. Biol. Chem. 274: 19745-19751.
Seth, A. and N.D. Connell. (2000). Amino acid transport and metabolism in mycobacteria: cloning, interruption, and characterization of an L-arginine/γ-aminobutyric acid permease in Mycobacterium bovis BCG. J. Bacteriol. 182: 919-927.
Shaffer, P.L., A. Goehring, A. Shankaranarayanan, and E. Gouaux. (2009). Structure and mechanism of a Na+-independent amino acid transporter. Science 325: 1010-1014.
Sharma, M. and C.R. Anirudh. (2019). In silico characterization of residues essential for substrate binding of human cystine transporter, xCT. J Mol Model 25: 336.
Shi, Y., H. Kim, C.A. Hamann, E.M. Rhea, J.M. Brunger, and E.S. Lippmann. (2022). Nuclear receptor ligand screening in an iPSC-derived in vitro blood-brain barrier model identifies new contributors to leptin transport. Fluids Barriers CNS 19: 77.
Shi, Y., N. Xu, B. Liu, Y. Ma, X. Fu, Y. Shang, Q. Huang, Q. Yao, J. Chen, and H. Li. (2024). Mifepristone protects acetaminophen induced liver injury through NRF2/GSH/GST mediated ferroptosis suppression. Free Radic Biol Med 222: 229-243.
Simmons-Willis, T.A., A.S. Koh, T.W. Clarkson, and N. Ballatori. (2002). Transport of a neurotoxicant by molecular mimicry: the methylmercury-L-cysteine complex is a substrate for human L-type large neutral amino acid transporter (LAT) 1 and LAT2. Biochem. J. 367: 239-246.
Soksawatmaekhin, W., A. Kuraishi, K. Sakata, K. Kashiwagi, and K. Igarashi. (2004). Excretion and uptake of cadaverine by CadB and its physiological functions in Escherichia coli. Mol. Microbiol. 51: 1401-1412.
Soksawatmaekhin, W., T. Uemura, N. Fukiwake, K. Kashiwagi, and K. Igarashi. (2006). Identification of the cadaverine recognition site on the cadaverine-lysine antiporter CadB. J. Biol. Chem. 281: 29213-29220.
Sophianopoulou, V. and G. Diallinas. (1995). Amino acid transporters of lower eukaryotes: regulation, structure and topogenesis. FEMS Microbiol. Rev. 16: 53-75.
Sourbron, J., K. Jansen, D. Mei, T.B. Hammer, R.S. Møller, N.B. Gold, L. O''Grady, R. Guerrini, and L. Lagae. (2021). SLC7A3: In Silico Prediction of a Potential New Cause of Childhood Epilepsy. Neuropediatrics. [Epub: Ahead of Print]
Soysa R., Venselaar H., Poston J., Ullman B. and Hasne MP. (2013). Structural model of a putrescine-cadaverine permease from Trypanosoma cruzi predicts residues vital for transport and ligand binding. Biochem J. 452(3):423-32.
Sreedharan, S., O. Stephansson, H.B. Schiöth, and R. Fredriksson. (2011). Long evolutionary conservation and considerable tissue specificity of several atypical solute carrier transporters. Gene 478: 11-18.
Su, T.Z., M.R. Feng, and M.L. Weber. (2005). Mediation of highly concentrative uptake of pregabalin by L-type amino acid transport in Chinese hamster ovary and Caco-2 cells. J Pharmacol Exp Ther 313: 1406-1415.
Tachihara, K., T. Uemura, K. Kashiwagi, and K. Igarashi. (2005). Excretion of putrescine and spermidine by the protein encoded by YKL174c (TPO5) in Saccharomyces cerevisiae. J. Biol. Chem. 280: 12637-12642.
Tambay, V., V.A. Raymond, L. Voisin, S. Meloche, and M. Bilodeau. (2024). Reprogramming of Glutamine Amino Acid Transporters Expression and Prognostic Significance in Hepatocellular Carcinoma. Int J Mol Sci 25:.
Tian, X., X. Meng, L. Wang, Y. Song, D. Zhang, Y. Ji, X. Li, and C. Dong. (2015). Molecular cloning, mRNA expression and tissue distribution analysis of Slc7a11 gene in alpaca (Lama paco) skins associated with different coat colors. Gene 555: 88-94.
Tomitori, H., K. Kashiwagi, and K. Igarashi. (2012). Structure and function of polyamine-amino acid antiporters CadB and PotE in Escherichia coli. Amino Acids 42: 733-740.
Trip, H., M.E. Evers, W.N. Konings, and A.J.M. Driessen. (2002). Cloning and characterization of an aromatic amino acid and leucine permease of Penicillium chrysogenum. Biochim. Biophys. Acta 1565: 73-80.
Trip, H., N.L. Mulder, and J.S. Lolkema. (2013). Cloning, expression, and functional characterization of secondary amino acid transporters of Lactococcus lactis. J. Bacteriol. 195: 340-350.
Uemura, T., K. Kashiwagi, and K. Igarashi. (2007). Polyamine uptake by DUR3 and SAM3 in Saccharomyces cerevisiae. J. Biol. Chem. 282: 7733-7741.
Van''t Klooster, J.S., F. Bianchi, R.B. Doorn, M. Lorenzon, J.H. Lusseveld, C.M. Punter, and B. Poolman. (2020). Extracellular loops matter - subcellular location and function of the lysine transporter Lyp1 from Saccharomyces cerevisiae. FEBS J. [Epub: Ahead of Print]
Veljkovic, E., A. Bacconi, A. Stetak, A. Hajnal, S. Stasiuk, P.J. Skelly, I. Forster, C.B. Shoemaker, and F. Verrey. (2004). Aromatic amino acid transporter AAT-9 of Caenorhabditis elegans localizes to neurons and muscle cells. J. Biol. Chem. 279: 49268-49273.
Veljkovic, E., S. Stasiuk, P.J. Skelly, C.B. Shoemaker, and F. Verrey. (2004). Functional characterization of Caenorhabditis elegans heteromeric amino acid transporters. J. Biol. Chem. 279: 7655-7662.
Vit, O., P. Talacko, Z. Musil, I. Hartmann, K. Pacak, and J. Petrak. (2023). Identification of potential molecular targets for the treatment of cluster 1 human pheochromocytoma and paraganglioma via comprehensive proteomic characterization. Clin Proteomics 20: 39.
Vogl, C., C.M. Klein, A.F. Batke, M.E. Schweingruber, and J. Stolz. (2008). Characterization of Thi9, a novel thiamine (Vitamin B1) transporter from Schizosaccharomyces pombe. J. Biol. Chem. 283: 7379-7389.
Wang, J., A. Shanmugam, S. Markand, E. Zorrilla, V. Ganapathy, and S.B. Smith. (2015). Sigma 1 receptor regulates the oxidative stress response in primary retinal Müller glial cells via NRF2 signaling and system xc(-), the Na+-independent glutamate-cystine exchanger. Free Radic Biol Med 86: 25-36.
Wehrmann, A., S. Morakkabati, R. Krämer, H. Sahm, and L. Eggeling. (1995). Functional analysis of sequences adjacent to dapE of Corynebacterium glutamicum reveals the presence of aroP, which encodes the aromatic amino acid transporter. J. Bacteriol. 177: 5991-5993.
Wiame, E. and E. Van Schaftingen. (2004). Fructoselysine 3-epimerase, an enzyme involved in the metabolism of the unusual Amadori compound psicoselysine in Escherichia coli. Biochem. J. 378: 1047-1052.
Widhalm, J.R., M. Gutensohn, H. Yoo, F. Adebesin, Y. Qian, L. Guo, R. Jaini, J.H. Lynch, R.M. McCoy, J.T. Shreve, J. Thimmapuram, D. Rhodes, J.A. Morgan, and N. Dudareva. (2015). Identification of a plastidial phenylalanine exporter that influences flux distribution through the phenylalanine biosynthetic network. Nat Commun 6: 8142.
Wipf, D., M. Benjdia, M. Tegeder, and W.B. Frommer. (2002). Characterization of a general amino acid permease from Hebeloma cylindrosporum. FEBS Lett. 528: 119-124.
Wipf, D., U. Ludewig, M. Tegeder, D. Rentsch, W. Koch, and W.B. Frommer. (2002). Conservation of amino acid transporters in fungi, plants and animals. Trends Biochem. Sci. 27: 139-147.
Wong, F.H., J.S. Chen, V. Reddy, J.L. Day, M.A. Shlykov, S.T. Wakabayashi, and M.H. Saier, Jr. (2012). The amino acid-polyamine-organocation superfamily. J. Mol. Microbiol. Biotechnol. 22: 105-113.
Wu, D., T.N. Grund, S. Welsch, D.J. Mills, M. Michel, S. Safarian, and H. Michel. (2020). Structural basis for amino acid exchange by a human heteromeric amino acid transporter. Proc. Natl. Acad. Sci. USA 117: 21281-21287.
Wu, X., Y. Fang, Y. Gu, H. Shen, Y. Xu, T. Xu, R. Shi, D. Xu, J. Zhang, K. Leng, Y. Shu, and P. Ma. (2024). Fat mass and obesity-associated protein (FTO) mediated mA modification of circFAM192A promoted gastric cancer proliferation by suppressing SLC7A5 decay. Mol Biomed 5: 11.
Wunderlich, J. (2022). Updated List of Transport Proteins in. Front Cell Infect Microbiol 12: 926541.
Xiao, J., D. Wang, L. Wang, Y. Jiang, L. Xue, S. Sui, J. Wang, C. Guo, R. Wang, J. Wang, N. Li, H. Fan, and M. Lv. (2020). Increasing L-lysine production in Corynebacterium glutamicum by engineering amino acid transporters. Amino Acids 52: 1363-1374.
Yakubov, E., S. Schmid, A. Hammer, D. Chen, J.K. Dahlmanns, I. Mitrovic, L. Zurabashvili, N. Savaskan, H.H. Steiner, and M. Dahlmanns. (2023). Ferroptosis and PPAR-gamma in the limelight of brain tumors and edema. Front Oncol 13: 1176038.
Yan, R., D. Liu, H. Guo, M. Liu, D. Lv, B. Björkblom, M. Wu, H. Yu, H. Leng, B. Lu, Y. Li, M. Gao, T. Blom, and K. Zhou. (2024). LAPTM4B counteracts ferroptosis via suppressing the ubiquitin-proteasome degradation of SLC7A11 in non-small cell lung cancer. Cell Death Dis 15: 436.
Yan, R., Y. Li, Y. Shi, J. Zhou, J. Lei, J. Huang, and Q. Zhou. (2020). Cryo-EM structure of the human heteromeric amino acid transporter bAT-rBAT. Sci Adv 6: eaay6379.
Yan, Y., H. Teng, Q. Hang, L. Kondiparthi, G. Lei, A. Horbath, X. Liu, C. Mao, S. Wu, L. Zhuang, M. James You, M.V. Poyurovsky, L. Ma, K. Olszewski, and B. Gan. (2023). SLC7A11 expression level dictates differential responses to oxidative stress in cancer cells. Nat Commun 14: 3673.
Yanagida, S., R. Yuki, Y. Saito, and Y. Nakayama. (2024). LAT1 supports mitotic progression through Golgi unlinking in an amino acid transport activity-independent manner. J. Biol. Chem. 300: 107761.
Yang J., Tan Q., Zhu W., Chen C., Liang X. and Pan L. (2014). Cloning and molecular characterization of cationic amino acid transporter y(+)LAT1 in grass carp (Ctenopharyngodon idellus). Fish Physiol Biochem. 40(1):93-104.
Yang, Z., T. Han, R. Yang, Y. Zhang, Y. Qin, J. Hou, F. Huo, Z. Feng, Y. Ding, J. Yang, G. Zhou, S. Wang, X. Xie, P. Lin, Z.N. Chen, and J. Wu. (2025). Dicoumarol sensitizes hepatocellular carcinoma cells to ferroptosis induced by imidazole ketone erastin. Front Immunol 16: 1531874.
You, S., X. Han, Y. Xu, and Q. Yao. (2023). Research progress on the role of cationic amino acid transporter (CAT) family members in malignant tumors and immune microenvironment. Amino Acids. [Epub: Ahead of Print]
Young, G.B., D.L. Jack, D.W. Smith, and M.H. Saier, Jr. (1999). The amino acid/auxin:proton symport permease family. Biochim. Biophys. Acta 1415: 306-322.
Yue, J., Y. Yin, X. Feng, J. Xu, Y. Li, T. Li, S. Liang, X. He, Z. Liu, and Y. Wang. (2024). Discovery of the Inhibitor Targeting the SLC7A11/xCT Axis through In Silico and In Vitro Experiments. Int J Mol Sci 25:.
Zaprasis, A., T. Hoffmann, L. Stannek, K. Gunka, F.M. Commichau, and E. Bremer. (2014). The γ-Aminobutyrate Permease GabP Serves as the Third Proline Transporter of Bacillus subtilis. J. Bacteriol. 196: 515-526.
Zhai, H., X. Xiang, J. Pu, X. Niu, J. Gao, D. Mu, J. Du, Y. Li, L. Qu, B. Liu, Y. Chen, and C. Yang. (2025). LncRNA SLC7A11AR promotes lung adenocarcinoma progression by inhibiting ferroptosis via promoting SLC7A11 expression. Int J Biol Sci 21: 4549-4566.
Zhang, B., Y. Jin, L. Zhang, H. Wang, and X. Wang. (2022). Pentamidine Ninety Years on: the Development and Applications of Pentamidine and its Analogs. Curr. Med. Chem. [Epub: Ahead of Print]
Zhang, W., H.A. Campbell, S.C. King, and W. Dowhan. (2005). Phospholipids as determinants of membrane protein topology. Phosphatidylethanolamine is required for the proper topological organization of the γ-aminobutyric acid permease (GabP) of Escherichia coli. J. Biol. Chem. 280: 26032-26038.
Zhang, X., X. Zheng, X. Ying, W. Xie, Y. Yin, and X. Wang. (2023). CEBPG suppresses ferroptosis through transcriptional control of SLC7A11 in ovarian cancer. J Transl Med 21: 334.
Zhang, X.Y., M. Luo, S. Qin, W.G. Fu, and M.Y. Zhang. (2024). FXR, MRP-1 and SLC7A5: New Targets for the Treatment of Hepatocellular Carcinoma. Technol Cancer Res Treat 23: 15330338241276889.
Zheng, S., S. Shuman, and B. Schwer. (2007). Sinefungin resistance of Saccharomyces cerevisiae arising from Sam3 mutations that inactivate the AdoMet transporter or from increased expression of AdoMet synthase plus mRNA cap guanine-N7 methyltransferase. Nucleic Acids Res. 35(20):6895-6903.
Zhong, N., X. Nong, and G. Yang. (2025). WDFY4 Promotes the Progression of Atherosclerosis by Regulating Ferroptosis Mediated by the LAPTM5/CDC42/mTOR/4EBP1/SLC7A11 Pathway. J Cell Mol Med 29: e70729.
Zhou, N., J. Chen, M. Hu, N. Wen, W. Cai, P. Li, L. Zhao, Y. Meng, D. Zhao, X. Yang, S. Liu, F. Huang, C. Zhao, X. Feng, Z. Jiang, E. Xie, H. Pan, Z. Cen, X. Chen, W. Luo, B. Tang, J. Min, F. Wang, J. Yang, and H. Xu. (2025). SLC7A11 is an unconventional H transporter in lysosomes. Cell. [Epub: Ahead of Print]
Zomot, E. and I. Bahar. (2011). Protonation of glutamate 208 induces the release of agmatine in an outward-facing conformation of an arginine/agmatine antiporter. J. Biol. Chem. 286: 19693-19701.